# Naphazoline Predicted Metabolism Pathway new (PW176100)

Organism: Homo sapiens
Category: Metabolic

## Summary
Metabolites of Naphazoline are predicted with biotransformer.

## Proteins
Cytochrome P450 3A4 (CYP3A4, P08684)

## Compounds and other labels in the diagram
Liver; Naphazoline

## References
PMID 35536252